oryzalides, phytocassanes biosynthetic gene cluster from Oryza sativa Japonica Group (MIBiG BGC0002388)

Organism: Oryza sativa Japonica Group (NCBI taxon 39947)
Biosynthetic class: terpene
Locus: AP014958.1, positions 21662582-21906232. Evidence linking the locus to the compound: Heterologous expression; Gene expression correlated with compound production; Enzymatic assays
Annotation: completeness unknown, quality questionable, entry retired (Duplicate of BGC0000672).

Compounds
oryzalides
phytocassanes

Genes, in cluster order
Os02g0569000 (OSNPB_020569000, BAS79330.1; 501 aa, + strand). predicted role: biosynthetic, additional; domains p450
Os02g0569100 (OSNPB_020569100, BAS79331.1; 82 aa, + strand)
Os02g0569400 (OSNPB_020569400, BAS79332.1; 500 aa, + strand). predicted role: biosynthetic, additional; domains p450
Os02g0569400 (OSNPB_020569400_rename1, BAS79333.1; 392 aa, + strand). predicted role: biosynthetic, additional; domains p450
Os02g0569601 (OSNPB_020569601, BAS79334.1; 130 aa, - strand)
Os02g0569800 (OSNPB_020569800, BAS79335.1; 220 aa, + strand)
Os02g0569900 (OSNPB_020569900, BAS79336.1; 499 aa, + strand). predicted role: biosynthetic, additional; domains p450
Os02g0570300 (OSNPB_020570300, BAS79337.1; 121 aa, + strand)
Os02g0570400 (OSNPB_020570400, BAS79338.1; 829 aa, + strand). predicted role: biosynthetic; domains Terpene_synth_C, Terpene_synth
Os02g0570500 (OSNPB_020570500, BAS79339.1; 506 aa, + strand). predicted role: biosynthetic, additional; domains p450
Os02g0570600 (OSNPB_020570600, BAS79340.1; 291 aa, - strand)
Os02g0570700 (OSNPB_020570700, BAS79341.1; 518 aa, - strand). predicted role: biosynthetic, additional; domains p450
Os02g0570800 (OSNPB_020570800, BAS79342.1; 305 aa, + strand)
Os02g0570900 (OSNPB_020570900, BAS79343.1; 322 aa, + strand). predicted role: biosynthetic; domains Terpene_synth
Os02g0571000 (OSNPB_020571000, BAS79344.1; 148 aa, - strand)
Os02g0571100 (OSNPB_020571100, BAS79345.1; 350 aa, + strand). predicted role: biosynthetic; domains Terpene_synth_C
Os02g0571300 (OSNPB_020571300, BAS79346.1; 821 aa, - strand). predicted role: biosynthetic; domains Terpene_synth_C, Terpene_synth
Os02g0571700 (OSNPB_020571700, BAS79347.1; 98 aa, - strand)
Os02g0571800 (OSNPB_020571800, BAS79348.1; 821 aa, - strand). predicted role: biosynthetic; domains Terpene_synth_C, Terpene_synth
Os02g0571900 (OSNPB_020571900, BAS79349.1; 512 aa, - strand). predicted role: biosynthetic, additional; domains p450
Os02g0572000 (OSNPB_020572000, BAS79350.1; 117 aa, + strand)

References: PMID 19825834, doi:10.1105/tpc.108.063677

See also: BGC0000672